Caption: (A) SOX and TCF may compete for a limited pool of β-catenin. This may occur on DNA or independent of DNA-binding. (B) SOX and TCF may compete for DNA-binding to the same sites in target gene promoters. (C) SOX might stabilize TCF/Tle repressor complexes, and/or exclude β-catenin and co-activators. This could occur though SOX DNA binding or by a direct interaction between SOX and TCF (not shown). SOX might recruit (D) transcriptional co-repressors, or (E) co-activators to Wnt-target gene promoters, either though DNA-binding or by an association with β-catenin/TCF. (F) SOX proteins might recruit post-translational modifying enzymes to β-catenin and/or TCF. The resulting phosphorylations (P), ubiquitination (Ub) or SUMOylation (S) could impact protein stability, activity and/or subcellular localization. (G) Some SOX proteins promote the degradation of β-catenin (and TCF). In the case of SOX9 this appears to involve nuclear import of the GSK3-containing destruction complex. Other studies suggest and alternative degradation pathway. (H) Sox and Wnt-signaling can functionally interact in negative feedback loops, (upper) or in mutually repressive associations.
Paper: Interactions between SOX factors and Wnt/β-catenin signaling in development and disease. Jay D Kormish, et al. Dev Dyn. ;239(1):56-68. PMC3269784, F4
Pathway figure: Interactions between SOX factors and Wnt/Beta-catenin signaling in development and disease
